Equation: D-tryptophan + O2 = N-formyl-D-kynurenine
Left side:
- D-tryptophan [D-tryptophan zwitterion]: CHEBI:57719; formula C11H12N2O2, charge 0; SMILES [NH3+][C@H](Cc1c[nH]c2ccccc12)C(=O)[O-]
- O2 [dioxygen]: CHEBI:15379; formula O2, charge 0; SMILES O=O
Right side:
- N-formyl-D-kynurenine [N-formyl-D-kynurenine zwitterion]: CHEBI:60051; formula C11H12N2O4, charge 0; SMILES [NH3+][C@H](CC(=O)c1ccccc1NC=O)C(=O)[O-]
Reaction SMILES (left to right): [NH3+][C@H](CC1=CNC2=C1C=CC=C2)C(=O)[O-].O=O>>[H]C(=O)NC1=CC=CC=C1C(=O)C[C@@H]([NH3+])C(=O)[O-]
Status: approved, chemically balanced.

Enzymes curated in Swiss-Prot (7 proteins, 7 organisms):
- Homo sapiens (Human): IDO1 (P14902; experimental; PMID:18026683)
- Penicillium citrinum: (P0DUR8; experimental; PMID:32663343)
- Saccharomyces cerevisiae (strain ATCC 204508 / S288c) (Baker's yeast): BNA2 (P47125; experimental; PMID:21170645)
- Aspergillus nanangensis: nanC (A0A6G9KIF9; by similarity)
- Aspergillus terreus (strain NIH 2624 / FGSC A1156): tpzB (Q0CG33; by similarity)
- Mus musculus (Mouse): Ido1 (P28776; by similarity)
- Rattus norvegicus (Rat): Ido1 (Q9ERD9; by similarity)

Literature: PMID:17671174, PMID:10731095, PMID:21170645, PMID:2419335

Enzyme classification: EC 1.13.11.52, indoleamine 2,3-dioxygenase
Gene Ontology function: GO:0033754 indoleamine 2,3-dioxygenase activity
Cross-references: MetaCyc RXN-8664; KEGG R07362
Rhea entry RHEA:14189.
